MNXR165236: reaction in the MetaNetX namespace

Reaction: 5-fluorouridine 5'-phosphate (MNXM6123) + H2O (WATER) = 5-fluorouridine (MNXM6921) + phosphate (MNXM9)
Mass and charge balanced.
Compounds:
- 5-fluorouridine 5'-phosphate (MNXM6123; chebi:147410), C9H10FN2O9P, charge -2, SMILES O=C1NC(=O)N([C@@H]2O[C@H](COP(=O)([O-])[O-])[C@@H](O)[C@H]2O)C=C1F
- H2O (WATER; mnx:WATER), H2O, charge 0, SMILES [H]O[H]
- 5-fluorouridine (MNXM6921; chebi:40154), C9H11FN2O6, charge 0, SMILES O=C1NC(=O)N([C@@H]2O[C@H](CO)[C@@H](O)[C@H]2O)C=C1F
- phosphate (MNXM9; chebi:43474), HO4P, charge -2, SMILES [H]OP(=O)([O-])[O-]
EC numbers: 3.1.3.M8

The same reaction in each source database:
- MetaCyc RXN-21067: 5-fluorouridine 5'-monophosphate + H2O => 5-fluorouridine + phosphate
